2E-11Z-icosa-2-11-dienoyl-ACPs (cpd36293) in ModelSEED biochemistry

formula C31H55N2O8PRS, charge -2; SMILES *[NH2+][C@@H](COP(=O)([O-])OCC(C)(C)[C@@H](O)C(=O)NCCC(=O)NCCSC(=O)/C=C/CCCCCCC/C=C\CCCCCCCC)C(*)=O

Synonyms: a (2E,11Z)-icosa-2,11-dienoyl-[acp]; an (2E,11Z)-icosa-2,11-dienoyl-[acp]

MetaCyc 2E-11Z-icosa-2-11-dienoyl-ACPs

Formed in:
- 2 H+ + 3R-11Z-3-hydroxy-icos-11-enoyl-ACPs <=> H2O + 2E-11Z-icosa-2-11-dienoyl-ACPs (rxn41941)
- NAD + H+ + 11Z-icos-11-enoyl-ACPs <=> NADH + 2E-11Z-icosa-2-11-dienoyl-ACPs (rxn43706)